A KEGG ortholog group

Pathways
* MicroRNAs in cancer (map05206)

Functional classification
* KEGG Orthology (KO) > Brite Hierarchies > Protein families: signaling and cellular processes > Exosome
* KEGG Orthology (KO) > Brite Hierarchies > RNA family > Non-coding RNAs
* Exosome > Exosomal RNA > Exosomal RNA of hepatic cancer cells
* Exosome > Exosomal RNA > Exosomal RNA of lung cancer cells
* Non-coding RNAs > Small non-coding RNA > Micro RNA

This ortholog is microRNA 23.
KEGG ortholog K17165
Symbol: MIR23

Genes in model organisms
* Homo sapiens (human): MIR23C, MIR23A, MIR23B
* Mus musculus (house mouse): Mir23a
* Rattus norvegicus (rat): Mir23b, Mir23a
* Danio rerio (zebrafish): mir23a-1, mir23a-2, mir23a-3

References
* Wang N et al. MiR-23a-mediated inhibition of topoisomerase 1 expression potentiates cell response to etoposide in human hepatocellular carcinoma. Mol Cancer 12:119 (2013) PMID:24103454
